Pathway: L-serine biosynthesis
Organism: Photorhabdus laumondii subsp. laumondii (strain DSM 15139 / CIP 105565 / TT01) (Photorhabdus luminescens subsp. laumondii)

Class: Amino-acid biosynthesis

Sub-pathway: L-serine from 3-phospho-D-glycerate
Step 2 of 3: Phosphoserine aminotransferase, gene serC (plu1619), UniProt Q7N6D6, EC 2.6.1.52
  O-phospho-L-serine + 2-oxoglutarate = 3-phosphooxypyruvate + L-glutamate [RHEA:14329]
  4-(phosphooxy)-L-threonine + 2-oxoglutarate = (R)-3-hydroxy-2-oxo-4-phosphooxybutanoate + L-glutamate [RHEA:16573]
  Cofactors: pyridoxal 5'-phosphate
  Location: Cytoplasm
  Function: Catalyzes the reversible conversion of 3-phosphohydroxypyruvate to phosphoserine and of 3-hydroxy-2-oxo-4-phosphonooxybutanoate to phosphohydroxythreonine.
  Evidence for the pathway: by sequence model
